# Bronchial
Organism: Homo sapiens
Source: UniProt tissue, tissue

Members (6):
- GAS2L2, IL31RA, KRT7, NPSR1, SLC27A3, ZFP42